Caption: Summary of altered metabolites and metabolic pathways in this study. The metabolome of liver tissue and hepatic exosomes in PCOS between young (YP, left green part) and middle age (MP, blue right part) are compared. The common alterations of the two age groups are downregulation of glycolysis and TCA cycle, as well as upregulation of gluconeogenesis. The major substrates for gluconeogenesis in YP and MP hepatic cells are fatty acids and amino acids, respectively (purple boxes). In YP hepatic cells, the urea cycle, protein digestion and pyrimidine metabolism seem to be upregulated, while the glutathione metabolism seems to be upregulated in MP hepatic cells. The arrows indicate up- or down-regulation of metabolites in (green) young- or (blue) middle-age groups detected in the liver or exosomes. The purple dotted lines indicate the gluconeogenesis pathway in hepatic cells. The red dotted lines indicate the processes in which the elevated metabolic products are transported into exosomes.
Paper: The complex metabolic interactions of liver tissue and hepatic exosome in PCOS mice at young and middle age. ShanHu Gao, et al. Front Physiol. 2022;13:990987. PMC9531160, F6
Pathway figure: Complex metabolic interactions of liver tissue and hepatic exosome in PCOS mice at young and middle age
